Glycolysis-derived metabolites enhance M2 macrophage polarization and IL-10 secretion, supporting tumor immune escape (36)
Single-cell RNA sequencing and proteomics uncover SIRPα-CD47 immune checkpoint and glycolysis-driven immune evasion in cardiac myxoma. Xinyuan Zhu, et al. Front Immunol. 2025;16(NA). PMC12433983, F10

Glycolysis-derived metabolites enhance M2 macrophage polarization and IL-10 secretion, supporting tumor immune escape (36). (A) The tumor microenvironment of cardiac myxoma consists of diverse cell types. (B) Origin of Cardiac Myxoma Cells from Mesenchymal Stem Cells and Immune Cell Infiltration Induced by apCAF. (C) The CD47-SIRPA interaction suppresses macrophage phagocytosis of tumor cells, thereby inhibiting T cell activation. (D) Glycolysis affects M2 polarization via NFκB/C-rel signaling pathway

Automatic matches of the figure's words to Homo sapiens gene names (unchecked): MSC, SIRPA, CD47, MIF, ANXA1, APC, CD69, CD38, HLA-DRB1
